Mkks (MGI:MGI:1891836)
Organism: Mus musculus
Type: Gene Ontology causal activity model

Annotated activities:
- Mkks has RNA polymerase II-specific DNA-binding transcription factor binding [GO_REF:0000008]
- Mkks acts causally upstream of or within hippocampus development [PMID 18032602]
- Mkks acts causally upstream of or within regulation of stress fiber assembly (occurs in kidney medulla cell) [PMID 23716571]
- Mkks acts causally upstream of or within leptin-mediated signaling pathway (occurs in hypothalamus) [PMID 19150989]
- Mkks acts causally upstream of or within negative regulation of GTPase activity (occurs in kidney medulla cell) [PMID 23716571]
- Mkks acts causally upstream of or within cerebral cortex development [PMID 18032602]
- Mkks acts causally upstream of or within photoreceptor cell maintenance [PMID 15772095]
- Mkks acts causally upstream of or within artery smooth muscle contraction (occurs in aorta) [PMID 20852044]
- Mkks acts causally upstream of or within negative regulation of gene expression [PMID 18317593, PMID 19150989]
- Mkks acts causally upstream of or within social behavior [PMID 15772095]
- Mkks acts causally upstream of or within striatum development [PMID 18032602]
- Mkks acts causally upstream of or within brain morphogenesis [PMID 18032602]
- Mkks acts causally upstream of or within face development (occurs in cranium) [PMID 18443298]
- Mkks acts causally upstream of or within cartilage development (results in development of articular cartilage) [PMID 19195025]
- Mkks acts causally upstream of or within cartilage development (results in development of tibia) [PMID 19195025]
- Mkks acts causally upstream of or within sensory perception of smell [PMID 15772095]
- Mkks acts causally upstream of or within negative regulation of actin filament polymerization [PMID 23716571]
- Mkks acts causally upstream of or within positive regulation of multicellular organism growth [PMID 18317593]
- Mkks acts causally upstream of or within cilium assembly [PMID 15772095]
- Mkks acts causally upstream of or within spermatid development [PMID 15772095]
- Mkks acts causally upstream of or within non-motile cilium assembly (occurs in organ of Corti; occurs in cochlear outer hair cell) [PMID 16170314]
- Mkks acts causally upstream of or within detection of mechanical stimulus involved in sensory perception of sound (occurs in organ of Corti; occurs in cochlear outer hair cell) [PMID 16170314]
- Mkks acts causally upstream of or within negative regulation of blood pressure [PMID 18317593]
- Mkks acts causally upstream of or within photoreceptor cell maintenance (occurs in photoreceptor layer) [PMID 16170314]
- Mkks acts causally upstream of or within response to leptin [PMID 18317593]
- Mkks acts causally upstream of or within chaperone-mediated protein complex assembly [PMID 20080638]
- Mkks acts causally upstream of or within non-motile cilium assembly (occurs in chondrocyte) [PMID 19195025]
- Mkks acts causally upstream of or within vasodilation [PMID 20852044]
Other statements:
- Mkks (located in ciliary basal body (part of camera-type eye photoreceptor cell; part of retina)) [PMID 22446187]
- Mkks (located in kinociliary basal body (part of cochlea; part of cochlear inner hair cell)) [PMID 22446187]
- non-motile cilium assembly (occurs in organ of Corti) [PMID 16170314]